Organism: Homo sapiens
Source: PhosphoSitePlus regulatory sites

Modified sites with a known effect (1):
- K696 ubiquitylation: IFHQEKSkLDAEVAK | domain Vinculin | function: protein degradation | PMID 26676607

Protein: CTNNA2 (catenin alpha 2)
Protein type: Cancer Testis Antigen (CTA); Cytoskeletal; Motility/polarity/chemotaxis
UniProt: P26232
